bisphenol A (part 36 of 39)
Homo sapiens, Comparative Toxicogenomics Database, MeSH C006780

- bisphenol A results in increased lipid oxidation, in HCT116 Cells (PMID 30036487)
- bisphenol A results in increased lipid oxidation, in Hepatocytes, Cell Line (PMID 29793316)
- bisphenol A results in increased lipid oxidation, in Retinal Pigment Epithelium, Cell Line (PMID 34664771)
- bisphenol A results in increased lipid oxidation, in MCF-7 Cells (PMID 32040846)
- bisphenol A results in increased lipid oxidation, in Trophoblasts, Cell Line, Transformed (PMID 38326183)
- [bisphenol A results in increased lipid oxidation] which results in increased abundance of Lipid Peroxides, in MCF-7 Cells (PMID 32040846)
- [bisphenol A results in increased lipid oxidation] which results in increased abundance of Malondialdehyde, in Urine (PMID 28202054)
- [bisphenol A results in increased lipid oxidation] which results in increased abundance of Malondialdehyde, in HCT116 Cells (PMID 30036487)
- [bisphenol A results in increased lipid oxidation] which results in increased abundance of Malondialdehyde, in Hepatocytes, Cell Line (PMID 29793316)
- [bisphenol A results in increased lipid oxidation] which results in increased abundance of Malondialdehyde, in Retinal Pigment Epithelium, Cell Line (PMID 34664771)
- [bisphenol A results in increased lipid oxidation] which results in increased abundance of Malondialdehyde, in Trophoblasts, Cell Line, Transformed (PMID 38326183)
- [bisphenol A results in increased lipid oxidation] which results in increased abundance of Thiobarbituric Acid Reactive Substances, in Erythrocytes (PMID 28259788)
- capsazepine inhibits the reaction [bisphenol A results in increased lipid oxidation], in MCF-7 Cells (PMID 32040846)
- capsazepine inhibits the reaction [[bisphenol A results in increased lipid oxidation] which results in increased abundance of Lipid Peroxides], in MCF-7 Cells (PMID 32040846)
- Chloroquine inhibits the reaction [[bisphenol A results in increased lipid oxidation] which results in increased abundance of Malondialdehyde], in Trophoblasts, Cell Line, Transformed (PMID 38326183)
- Curcumin inhibits the reaction [bisphenol A results in increased lipid oxidation], in Hepatocytes, Cell Line (PMID 29793316)
- Curcumin inhibits the reaction [[bisphenol A results in increased lipid oxidation] which results in increased abundance of Malondialdehyde], in Hepatocytes, Cell Line (PMID 29793316)
- Deferoxamine inhibits the reaction [[bisphenol A results in increased lipid oxidation] which results in increased abundance of Malondialdehyde], in Trophoblasts, Cell Line, Transformed (PMID 38326183)
- ferrostatin-1 inhibits the reaction [[bisphenol A results in increased lipid oxidation] which results in increased abundance of Malondialdehyde], in Trophoblasts, Cell Line, Transformed (PMID 38326183)
- NCOA4 protein affects the reaction [[bisphenol A results in increased lipid oxidation] which results in increased abundance of Malondialdehyde], in Trophoblasts, Cell Line, Transformed (PMID 38326183)
- Sodium Selenite inhibits the reaction [bisphenol A results in increased lipid oxidation], in MCF-7 Cells (PMID 32040846)
- Sodium Selenite inhibits the reaction [[bisphenol A results in increased lipid oxidation] which results in increased abundance of Lipid Peroxides], in MCF-7 Cells (PMID 32040846)
- WWTR1 protein affects the reaction [[bisphenol A results in increased lipid oxidation] which results in increased abundance of Malondialdehyde], in Trophoblasts, Cell Line, Transformed (PMID 38326183)
- YAP1 protein affects the reaction [[bisphenol A results in increased lipid oxidation] which results in increased abundance of Malondialdehyde], in Trophoblasts, Cell Line, Transformed (PMID 38326183)
- bisphenol A affects L-phenylalanine biosynthetic process, in Hep G2 Cells (PMID 31121516)
- bisphenol A affects luteinization, in Luteal Cells (PMID 26161573)
- bisphenol A results in increased luteinizing hormone secretion, in Serum (PMID 24786630)
- bisphenol A affects lysine biosynthetic process, in Hep G2 Cells (PMID 31121516)
- [bisphenol A co-treated with Stigmasterol] results in increased male germ-line stem cell population maintenance, in Testis (PMID 30245210)
- bisphenol A results in decreased male mating behavior, in Testis (PMID 19906654)
- bisphenol A affects melatonin metabolic process, in Colon, Cell Line (PMID 36633214)
- [bisphenol A affects melatonin metabolic process] which results in decreased abundance of Melatonin, in Colon, Cell Line (PMID 36633214)
- bisphenol A affects metabolic process, in Fetus (PMID 22050967)
- [bisphenol A co-treated with 2,2',4,4',5-brominated diphenyl ether] results in increased micronucleus organization, in Hep G2 Cells (PMID 39515574)
- bisphenol A results in increased micronucleus organization, in Larynx, Epithelial Cells, Cell Line, Tumor (PMID 30678825)
- bisphenol A results in increased micronucleus organization, in Lung, Fibroblasts, Cell Line (PMID 30678825)
- [CYP1A1 protein results in increased susceptibility to bisphenol A] which results in increased micronucleus organization, in Hep G2 Cells (PMID 35395335)
- bisphenol A analog results in increased microtubule anchoring at centrosome, in Prostate, Cell Line, Tumor (PMID 27998958)
- bisphenol A results in increased microtubule anchoring at centrosome, in Prostate, Cell Line, Tumor (PMID 27998958)
- 3-(2,4-dichloro-5-methoxyphenyl)-2-sulfanyl-4(3H)-quinazolinone inhibits the reaction [bisphenol A results in increased mitochondrial depolarization], in Embryonic Stem Cells, Myocytes, Cardiac (PMID 31830493)
- bisphenol A results in increased mitochondrial depolarization, in Embryonic Stem Cells, Myocytes, Cardiac (PMID 31830493)
- bisphenol A results in increased mitochondrial depolarization, in Myeloid Progenitor Cells (PMID 31404653)
- bisphenol A results in increased mitochondrial DNA replication, in Lymphocytes, Cell Line, Transformed (PMID 25101517)
- bisphenol A results in decreased mitochondrial electron transport, cytochrome c to oxygen, in Colon, Goblet Cells, Cell Line, Tumor, Mitochondria (PMID 30841469)
- bisphenol A results in decreased mitochondrial electron transport, ubiquinol to cytochrome c, in Colon, Goblet Cells, Cell Line, Tumor, Mitochondria (PMID 30841469)
- 3-(2,4-dichloro-5-methoxyphenyl)-2-sulfanyl-4(3H)-quinazolinone inhibits the reaction [bisphenol A results in decreased mitochondrion organization], in Embryonic Stem Cells, Myocytes, Cardiac (PMID 31830493)
- bisphenol A results in decreased mitochondrion organization, in Embryonic Stem Cells, Myocytes, Cardiac (PMID 31830493)
- PPP3CB protein affects the reaction [bisphenol A results in decreased mitochondrion organization], in Embryonic Stem Cells, Myocytes, Cardiac (PMID 31830493)
- Verapamil inhibits the reaction [bisphenol A results in decreased mitochondrion organization], in Embryonic Stem Cells, Myocytes, Cardiac (PMID 31830493)
- bisphenol A inhibits the reaction [[Tamoxifen affects mitotic cell cycle] which results in increased mitotic S phase], in MCF-7 Cells (PMID 30467747)
- bisphenol A results in increased mitotic cell cycle, in Hep G2 Cells (PMID 26397976)
- [Fulvestrant co-treated with bisphenol A] affects mitotic cell cycle, in Hep G2 Cells (PMID 26397976)
- bisphenol A affects mitotic cell cycle process, in Uterus, Cell Line, Tumor (PMID 30615907)
- bisphenol A affects mitotic cell cycle process, in Uterus, Muscle, Smooth, Cells, Cultured (PMID 33516137)
- bisphenol A affects mitotic cell cycle process, in Breast, Epithelial Cells, Cell Line, Transformed (PMID 32466334)
- bisphenol A affects mitotic cell cycle process, in MCF-7 Cells (PMID 31601247, 32466334)
- bisphenol A affects mitotic cell cycle process, in Ovary, Epithelial Cells, Cell Line (PMID 35429799)
- bisphenol A affects mitotic cell cycle process, in Urinary Bladder, Cell Line (PMID 38372072)
- bisphenol A affects mitotic cell cycle process, in Urinary Bladder, Cell Line, Tumor (PMID 38372072)
- bisphenol A affects mitotic cell cycle process, in Colon, Cell Line (PMID 36633214)
- bisphenol A affects mitotic cell cycle process, in Neurons, Cell Line, Tumor, Spheroids, Cellular (PMID 38211720)
- [bisphenol A affects mitotic cell cycle process] which results in decreased mitotic G1 phase, in Colon, Cell Line (PMID 36633214)
- [bisphenol A affects mitotic cell cycle process] which results in decreased mitotic S phase, in Urinary Bladder, Cell Line (PMID 38372072)
- [bisphenol A affects mitotic cell cycle process] which results in decreased mitotic S phase, in Urinary Bladder, Cell Line, Tumor (PMID 38372072)
- [bisphenol A affects mitotic cell cycle process] which results in decreased mitotic S phase, in Neurons, Cell Line, Tumor, Spheroids, Cellular (PMID 38211720)
- [bisphenol A affects mitotic cell cycle process] which results in increased mitotic G2 phase, in Uterus, Muscle, Smooth, Cells, Cultured (PMID 33516137)
- [bisphenol A affects mitotic cell cycle process] which results in increased mitotic S phase, in Uterus, Muscle, Smooth, Cells, Cultured (PMID 33516137)
- [bisphenol A affects mitotic cell cycle process] which results in increased mitotic S phase, in MCF-7 Cells (PMID 31601247)
- [bisphenol A affects mitotic cell cycle process] which results in increased mitotic S phase, in Ovary, Epithelial Cells, Cell Line (PMID 35429799)
- [bisphenol A affects mitotic cell cycle process] which results in increased S phase, in Uterus, Cell Line, Tumor (PMID 30615907)
- [bisphenol A co-treated with Quercetin] affects mitotic cell cycle process, in HT29 Cells (PMID 36982678)
- [[bisphenol A co-treated with Quercetin] affects mitotic cell cycle process] which results in increased mitotic S phase, in HT29 Cells (PMID 36982678)
- [bisphenol A co-treated with Quercetin metabolite] affects mitotic cell cycle process, in HT29 Cells (PMID 36982678)
- bisphenol A inhibits the reaction [[Vincristine affects mitotic cell cycle process] which results in increased mitotic G2 phase], in Blood, Cell Line, Tumor (PMID 36181250)
- bisphenol A results in decreased mitotic cell cycle process, in HeLa Cells (PMID 30980863)
- bisphenol A results in decreased mitotic cell cycle process, in MCF-7 Cells (PMID 30980863)
- bisphenol A results in decreased mitotic cell cycle process, in Breast, Cell Line, Tumor (PMID 30980863)
- [bisphenol A results in decreased mitotic cell cycle process] which affects spindle assembly, in HeLa Cells (PMID 30980863)
- [bisphenol A results in decreased mitotic cell cycle process] which results in increased mitotic prometaphase, in HeLa Cells (PMID 30980863)
- [Doxorubicin co-treated with bisphenol A] affects mitotic cell cycle process, in Breast, Epithelial Cells, Cell Line, Transformed (PMID 32466334)
- [Doxorubicin co-treated with bisphenol A] affects mitotic cell cycle process, in MCF-7 Cells (PMID 32466334)
- ESR1 protein affects the reaction [bisphenol A affects mitotic cell cycle process], in Uterus, Cell Line, Tumor (PMID 30615907)
- ESR1 protein affects the reaction [[bisphenol A affects mitotic cell cycle process] which results in increased S phase], in Uterus, Cell Line, Tumor (PMID 30615907)
- Melatonin inhibits the reaction [[bisphenol A affects mitotic cell cycle process] which results in decreased mitotic G1 phase], in Colon, Cell Line (PMID 36633214)
- U 0126 affects the reaction [[bisphenol A affects mitotic cell cycle process] which results in increased mitotic S phase], in Ovary, Epithelial Cells, Cell Line (PMID 35429799)
- bisphenol A affects mitotic metaphase, in HCT116 Cells (PMID 36384894)
- bisphenol A results in increased mitotic prometaphase, in HeLa Cells (PMID 30980863)
- 4-(6-bromo-1,3-benzodioxol-5-yl)-3a,4,5,9b-3H-cyclopenta(c)quinoline inhibits the reaction [bisphenol A affects mitotic sister chromatid separation], in Colon, Cell Line, Tumor (PMID 36384894)
- 4-(6-bromo-1,3-benzodioxol-5-yl)-3a,4,5,9b-3H-cyclopenta(c)quinoline inhibits the reaction [bisphenol A results in increased mitotic sister chromatid separation], in Colon, Cell Line (PMID 36384894)
- bisphenol A affects mitotic sister chromatid separation, in HCT116 Cells (PMID 36384894)
- bisphenol A results in increased mitotic sister chromatid separation, in Colon, Cell Line (PMID 36384894)
- bisphenol A results in increased mitotic sister chromatid separation, in Colon, Cell Line, Tumor (PMID 36384894)
- GPER1 protein affects the reaction [bisphenol A affects mitotic sister chromatid separation], in HCT116 Cells (PMID 36384894)
- [bisphenol A affects negative regulation of mitotic cell cycle] which affects mitotic S phase, in MCF-7 Cells (PMID 31916403)
- [[bisphenol A co-treated with 4-cumylphenol] affects negative regulation of mitotic cell cycle] which affects mitotic S phase, in MCF-7 Cells (PMID 31916403)
- [bisphenol A co-treated with methylparaben co-treated with perfluorooctanoic acid] results in increased mitotic S phase, in Breast, Epithelial Cells, Cell Line (PMID 29846718)
- bisphenol A inhibits the reaction [[Tamoxifen results in increased negative regulation of mitotic cell cycle] which results in decreased mitotic S phase], in MCF-7 Cells (PMID 30467747)
- bisphenol A results in increased mitotic S phase, in MCF-7 Cells (PMID 28736785)
- Fulvestrant inhibits the reaction [bisphenol A results in increased mitotic S phase], in MCF-7 Cells (PMID 28736785)
- bisphenol A results in increased mitotic spindle assembly checkpoint signaling, in HeLa Cells (PMID 30980863)
- [bisphenol A results in increased mitotic spindle assembly checkpoint signaling] which affects the localization of BUB1B protein, in HeLa Cells, Kinetochores (PMID 30980863)
- [bisphenol A results in increased mitotic spindle assembly checkpoint signaling] which affects the localization of MAD2L1 protein, in HeLa Cells, Kinetochores (PMID 30980863)
- bisphenol A affects mitotic spindle pole body duplication, in HCT116 Cells (PMID 36384894)
- bisphenol A results in decreased mucus secretion, in Colon, Goblet Cells, Cell Line, Tumor (PMID 30841469)
- bisphenol A results in decreased NADH dehydrogenase (ubiquinone) activity, in Colon, Goblet Cells, Cell Line, Tumor, Mitochondria (PMID 30841469)
- bisphenol A results in increased negative regulation of androgen secretion, in Adrenal Glands, Adrenal Cortex, Cell Line, Tumor (PMID 38966215)
- bisphenol A results in increased negative regulation of apoptotic process, in Intestine, Large, Cell Line, Tumor (PMID 38828452)
- bisphenol A results in increased negative regulation of ATP biosynthetic process, in Kidney Tubules, Proximal, Epithelial Cells, Cell Line (PMID 29214717)
- bisphenol A results in increased negative regulation of bone mineralization, in Osteoblasts (PMID 35628159)
- bisphenol A results in increased negative regulation of cell migration, in Embryo, Mammalian, Placenta, Chorionic Villi, Cell Line, Transformed (PMID 34270681)
- Tamoxifen inhibits the reaction [bisphenol A results in increased negative regulation of cell migration], in Embryo, Mammalian, Placenta, Chorionic Villi, Cell Line, Transformed (PMID 34270681)
- 2-(2-amino-3-methoxyphenyl)-4H-1-benzopyran-4-one inhibits the reaction [bisphenol A results in increased negative regulation of cell population proliferation], in Prostate, Cell Line, Tumor (PMID 29383186)
- [Acetylcysteine results in decreased abundance of Reactive Oxygen Species] inhibits the reaction [bisphenol A results in increased negative regulation of cell population proliferation], in Retinal Pigment Epithelium, Cell Line (PMID 34664771)
- bisphenol A analog results in increased negative regulation of cell population proliferation, in Hep G2 Cells (PMID 32763284)
- bisphenol A analog results in increased negative regulation of cell population proliferation, in Placenta, Trophoblasts, Cell Line, Tumor (PMID 35041905)
- bisphenol A promotes the reaction [TET2 protein results in increased negative regulation of cell population proliferation], in MCF-7 Cells (PMID 32105160)
- bisphenol A results in increased negative regulation of cell population proliferation, in Kidney Tubules, Proximal, Epithelial Cells, Cell Line (PMID 29214717)
- bisphenol A results in increased negative regulation of cell population proliferation, in Neural Stem Cells, Cell Line, Tumor (PMID 30238673)
- bisphenol A results in increased negative regulation of cell population proliferation, in HCT116 Cells (PMID 30036487)
- bisphenol A results in increased negative regulation of cell population proliferation, in Hep G2 Cells (PMID 30099677, 32763284, 32949729)
- bisphenol A results in increased negative regulation of cell population proliferation, in Embryonic Stem Cells, Hepatocytes (PMID 30099677)
- bisphenol A results in increased negative regulation of cell population proliferation, in Adipose Tissue, Mesenchymal Stem Cells, Cells, Cultured (PMID 29721103)
- bisphenol A results in increased negative regulation of cell population proliferation, in Endometrium, Cell Line, Tumor (PMID 29605410)
- bisphenol A results in increased negative regulation of cell population proliferation, in Chorion, Cell Line, Tumor (PMID 29228121)
- bisphenol A results in increased negative regulation of cell population proliferation, in Prostate, Cell Line, Tumor (PMID 29383186)
- bisphenol A results in increased negative regulation of cell population proliferation, in Leukocytes, Mononuclear, Cells, Cultured (PMID 29192164)
- bisphenol A results in increased negative regulation of cell population proliferation, in Hepatocytes, Cell Line, Tumor (PMID 32353385)
- bisphenol A results in increased negative regulation of cell population proliferation, in Induced Pluripotent Stem Cells (PMID 32949729)
- bisphenol A results in increased negative regulation of cell population proliferation, in Neural Stem Cells (PMID 32949729)
- bisphenol A results in increased negative regulation of cell population proliferation, in Retinal Pigment Epithelium, Cell Line (PMID 34664771)
- bisphenol A results in increased negative regulation of cell population proliferation, in Endometrium (PMID 34831106)
- bisphenol A results in increased negative regulation of cell population proliferation, in Precursor Cells, B-Lymphoid, Cell Line, Tumor (PMID 32023790)
- bisphenol A results in increased negative regulation of cell population proliferation, in MCF-7 Cells (PMID 36534918)
- bisphenol A results in increased negative regulation of cell population proliferation, in Prostate, Epithelium, Cell Line, Transformed (PMID 38134982)
- bisphenol A results in increased negative regulation of cell population proliferation, in Placenta, Trophoblasts, Cell Line, Tumor (PMID 35041905)
- irosustat inhibits the reaction [bisphenol A analog results in increased negative regulation of cell population proliferation], in Placenta, Trophoblasts, Cell Line, Tumor (PMID 35041905)
- NFE2L2 protein inhibits the reaction [bisphenol A results in increased negative regulation of cell population proliferation], in Precursor Cells, B-Lymphoid, Cell Line, Tumor (PMID 32023790)
- Sulfobromophthalein inhibits the reaction [bisphenol A analog results in increased negative regulation of cell population proliferation], in Placenta, Trophoblasts, Cell Line, Tumor (PMID 35041905)
- bisphenol A results in increased negative regulation of cellular metabolic process, in Granulosa Cells, Cell Line, Tumor (PMID 34174261)
- bisphenol A results in increased negative regulation of cellular metabolic process, in Endothelial Cells, Hybrid Cells (PMID 32559890)
- [bisphenol A affects the localization of NPM1 protein] which results in decreased negative regulation of centrosome duplication, in Prostate, Cell Line, Tumor, Centrosome (PMID 27998958)
- [bisphenol A analog affects the localization of NPM1 protein] which results in decreased negative regulation of centrosome duplication, in Prostate, Cell Line, Tumor, Centrosome (PMID 27998958)
- [bisphenol A analog results in increased negative regulation of G2/M transition of mitotic cell cycle] which results in increased negative regulation of cytokinesis, in Placenta, Trophoblasts, Cell Line, Tumor (PMID 35041905)
- [bisphenol A results in increased negative regulation of G2/M transition of mitotic cell cycle] which results in increased negative regulation of cytokinesis, in Placenta, Trophoblasts, Cell Line, Tumor (PMID 35041905)
- bisphenol A results in increased negative regulation of ERK1 and ERK2 cascade, in HCT116 Cells (PMID 30036487)
- bisphenol A results in increased negative regulation of estradiol secretion, in Chorion, Cell Line, Tumor (PMID 29228121)
- bisphenol A results in increased negative regulation of estradiol secretion, in Trophoblasts, Cells, Cultured (PMID 29228121)
- bisphenol A results in increased negative regulation of estradiol secretion, in Ovary, Oocytes, Granulosa Cells (PMID 37084542)
- U 0126 inhibits the reaction [bisphenol A results in increased negative regulation of estradiol secretion], in Chorion, Cell Line, Tumor (PMID 29228121)
- Acetylcysteine inhibits the reaction [[bisphenol A results in increased negative regulation of estrogen biosynthetic process] which results in decreased abundance of Estradiol], in Placenta, Cell Line (PMID 37944787)
- [bisphenol A results in increased negative regulation of estrogen biosynthetic process] which results in decreased abundance of Estradiol, in Placenta, Cell Line (PMID 37944787)
- [FLG gene mutant form affects the susceptibility to bisphenol A] which results in increased negative regulation of flagellated sperm motility, in Semen (PMID 30245359)
- bisphenol A analog results in increased negative regulation of G2/M transition of mitotic cell cycle, in Placenta, Trophoblasts, Cell Line, Tumor (PMID 35041905)
- bisphenol A results in increased negative regulation of G2/M transition of mitotic cell cycle, in Placenta, Trophoblasts, Cell Line, Tumor (PMID 35041905)
- bisphenol A results in increased negative regulation of glucocorticoid receptor signaling pathway, in Lung, Cell Line, Tumor (PMID 27522653)
- bisphenol A results in increased negative regulation of glucose import, in Subcutaneous Fat, Adipocytes (PMID 32976960)
- bisphenol A results in increased negative regulation of glutathione peroxidase activity, in Blood, Fetal Blood (PMID 28490175)
- bisphenol A results in increased negative regulation of glutathione peroxidase activity, in Prostate, Cell Line (PMID 31875995)
- bisphenol A results in increased negative regulation of heart rate, in Heart (PMID 22851732)
- bisphenol A results in increased negative regulation of histone deacetylase activity, in MCF-7 Cells (PMID 36534918)
- [NR1I2 gene results in increased susceptibility to bisphenol A] which results in increased negative regulation of histone H3-K27 trimethylation, in Aorta (PMID 29425287)
- bisphenol A results in increased negative regulation of insulin receptor signaling pathway, in Hepatocytes, Cell Line (PMID 29793316)
- Curcumin inhibits the reaction [bisphenol A results in increased negative regulation of insulin receptor signaling pathway], in Hepatocytes, Cell Line (PMID 29793316)
- pyrazolanthrone inhibits the reaction [bisphenol A results in increased negative regulation of insulin receptor signaling pathway], in Hepatocytes, Cell Line (PMID 29793316)
- bisphenol A results in increased negative regulation of JNK cascade, in HCT116 Cells (PMID 30036487)
- bisphenol A results in increased negative regulation of leukocyte adhesion to vascular endothelial cell, in U937 Cells (PMID 32559890)
- bisphenol A results in increased negative regulation of mitochondrial membrane potential, in Retinal Pigment Epithelium, Cell Line (PMID 34664771)
- bisphenol A results in increased negative regulation of mitochondrial membrane potential, in Granulosa Cells (PMID 33039870)
- bisphenol A results in increased negative regulation of mitochondrial membrane potential, in MCF-7 Cells (PMID 32040846)
- bisphenol A results in increased negative regulation of mitochondrial membrane potential, in Bone Marrow, Epithelial Cells, Cell Line, Tumor (PMID 38006930)
- capsazepine inhibits the reaction [bisphenol A results in increased negative regulation of mitochondrial membrane potential], in MCF-7 Cells (PMID 32040846)
- Sodium Selenite inhibits the reaction [bisphenol A results in increased negative regulation of mitochondrial membrane potential], in MCF-7 Cells (PMID 32040846)
- bisphenol A affects negative regulation of mitotic cell cycle, in MCF-7 Cells (PMID 31916403)
- [bisphenol A co-treated with 4-cumylphenol] affects negative regulation of mitotic cell cycle, in MCF-7 Cells (PMID 31916403)
- bisphenol A results in increased negative regulation of mitotic cell cycle, in Endometrium, Stromal Cells, Cells, Cultured (PMID 26604029)
- bisphenol A results in increased negative regulation of mitotic cell cycle, in HCT116 Cells (PMID 30036487)
- bisphenol A results in increased negative regulation of mitotic cell cycle, in Prostate, Cell Line, Tumor (PMID 29383186)
- bisphenol A results in increased negative regulation of mitotic cell cycle, in Prostate, Epithelial Cells, Cell Line (PMID 29383186)
- bisphenol A results in increased negative regulation of mitotic cell cycle, in Retinal Pigment Epithelium, Cell Line (PMID 34664771)
- bisphenol A results in increased negative regulation of neurogenesis, in Neural Stem Cells (PMID 35069845)
- bisphenol A results in increased negative regulation of neutrophil mediated killing of gram-positive bacterium, in Neutrophils, Cells, Cultured (PMID 30088793)
- [Enzyme Inhibitors results in increased negative regulation of nitric-oxide synthase activity] inhibits the reaction [bisphenol A results in increased expression of NFE2L2 protein], in Hepatocytes, Cell Line, Tumor (PMID 29960846)
- [Enzyme Inhibitors results in increased negative regulation of nitric-oxide synthase activity] inhibits the reaction [bisphenol A results in increased positive regulation of nitric oxide biosynthetic process], in Hepatocytes, Cell Line, Tumor (PMID 29960846)
- bisphenol A results in increased negative regulation of oxygen metabolic process, in Kidney Tubules, Proximal, Epithelial Cells, Cell Line (PMID 29214717)
- bisphenol A results in increased negative regulation of p38MAPK cascade, in HCT116 Cells (PMID 30036487)
- bisphenol A results in increased negative regulation of peptidyl-threonine phosphorylation, in Retinal Pigment Epithelium, Cell Line (PMID 34664771)
- bisphenol A results in increased negative regulation of phagocytosis, in Osteoblasts (PMID 35628159)
- bisphenol A results in increased negative regulation of progesterone secretion, in Chorion, Cell Line, Tumor (PMID 29228121)
- bisphenol A results in increased negative regulation of progesterone secretion, in Trophoblasts, Cells, Cultured (PMID 29228121)
- bisphenol A results in increased negative regulation of progesterone secretion, in Adrenal Glands, Adrenal Cortex, Cell Line, Tumor (PMID 38966215)
- U 0126 inhibits the reaction [bisphenol A results in increased negative regulation of progesterone secretion], in Chorion, Cell Line, Tumor (PMID 29228121)
- bisphenol A results in increased negative regulation of superoxide dismutase activity, in Retinal Pigment Epithelium, Cell Line (PMID 34664771)
- bisphenol A results in increased negative regulation of superoxide dismutase activity, in Prostate, Cell Line (PMID 31875995)
- bisphenol A results in increased negative regulation of telomere maintenance, in Blood Cells, Telomere (PMID 29643374)
- bisphenol A results in decreased nephron tubule formation, in Kidney Tubules, Proximal, Epithelial Cells, Cells, Cultured (PMID 36206637)
- bisphenol A results in decreased nephron tubule formation, in Kidney Tubules, Proximal, Epithelial Cells, Spheroids, Cellular (PMID 36206637)
- bisphenol A results in increased neuronal cell body, in Neurons, Cells, Cultured (PMID 30953815)
- bisphenol A inhibits the reaction [[LDN 193189 co-treated with 4-(5-benzo(1,3)dioxol-5-yl-4-pyridin-2-yl-1H-imidazol-2-yl)benzamide co-treated with FGF2 protein] results in increased neuron differentiation], in Induced Pluripotent Stem Cells, Cell Line (PMID 37664457)
- bisphenol A results in decreased neuron differentiation, in Fetal Blood, Neural Stem Cells, Cells, Cultured (PMID 31400064)
- bisphenol A results in decreased neuron differentiation, in Embryonic Stem Cells, Cell Line (PMID 28597690)
- [decabromobiphenyl ether co-treated with bisphenol A] results in decreased neuron differentiation, in Embryonic Stem Cells, Cell Line (PMID 28597690)
- bisphenol A results in decreased neuron fate commitment, in Brain, Neural Stem Cells, Cell Line (PMID 29479338)
- bisphenol A results in decreased neuron projection arborization, in Neural Stem Cells, Cell Line (PMID 27903287)
- bisphenol A results in decreased neuron projection development, in Neurons, Cells, Cultured (PMID 30953815)
- bisphenol A results in decreased neuron projection extension, in Neural Stem Cells, Cell Line (PMID 27903287)
- bisphenol A results in decreased neuron projection extension, in Neural Stem Cells (PMID 31812737)
- AM 251 inhibits the reaction [bisphenol A results in increased neutral lipid biosynthetic process], in Hepatocytes, Cell Line, Transformed (PMID 27014939)
- bisphenol A results in increased neutral lipid biosynthetic process, in Hepatocytes, Cell Line, Transformed (PMID 27014939)
